EC 4.2.3.201: hydropyrene synthase (BRENDA)

Rinkel, J.; Rabe, P.; Chen, X.; Koellner, T.G.; Chen, F.; Dickschat, J.S. Mechanisms of the diterpene cyclases beta-pinacene synthase from Dictyostelium discoideum and hydropyrene synthase from Streptomyces clavuligerus (2017), Chemistry, 23, 10501-10505 .
Organisms: Streptomyces clavuligerus
Natural substrates and products: geranylgeranyl diphosphate -> hydropyrene + diphosphate
Cloning: expressed in Escherichia coli
Names used: HPS